Summary of the toxic mechanisms of ZEA on breast cancer cell growth with antagonistic effects posted by AFB1
Combined Low-Dose Zearalenone and Aflatoxin B1 on Cell Growth and Cell-Cycle Progression in Breast Cancer MCF-7 Cells. Ka Yiu Yip, et al. Toxicol Lett. 2017 Nov 5;281:139-151. PMC6436804, F9

Summary of the toxic mechanisms of ZEA on breast cancer cell growth with antagonistic effects posted by AFB1. 3β-HSD, 3β-hydroxysteroid dehydrogenase; 17β-HSD, 17β-hydroxysteroid dehydrogenase; AFB1, aflatoxin B1; c-myc, protein coded by myelocytomatosis oncogene; CYP, cytochrome P450; DNA, deoxyribonucleic acid; E2, 17βestradiol; EREs, estrogen response elements; ERs, estrogen receptors; G2/M phase, premitotic/mitotic phase; JNK pathway, c-Jun N-terminal kinase pathway; MAPK1/3 pathway, mitogen-activated protein kinase1/3 pathway; mERα, membrane-bound estrogen receptor α; mGPER, membrane-bound G protein-coupled estrogen receptor 1; MYC, myelocytomatosis oncogene; nERα, nuclear estrogen receptor α; p38 pathway, p38 mitogen-activated protein kinase pathway; PGR, progesterone receptor; S phase, synthesis phase; Src, Proto-oncogene tyrosine-protein kinase Src.

Automatic matches of the figure's words to Homo sapiens gene names (unchecked): SRC, MAPK3, SET, PGR
